CMAS: innate immunity interactions
Curated in InnateDB. Organism: Homo sapiens.

APP interacts with CMAS (physical association). protein array, PMID 21832049